Hyp(4-b1)Ara[(2-b1)Ara(2-a1)Gal](3-a1)Gal(2-b1)Ara (cpd30130) in ModelSEED biochemistry

Formed in:
- UDP-galactose + Hyp(4-b1)Ara[(2-b1)Ara](3-a1)Gal(2-b1)Ara <=> UDP + Hyp(4-b1)Ara[(2-b1)Ara(2-a1)Gal](3-a1)Gal(2-b1)Ara (rxn35326)
- UDP-L-arabinose + Hyp(4-b1)Ara(2-b1)Ara[(2-a1)Gal](3-a1)Gal <=> UDP + Hyp(4-b1)Ara[(2-b1)Ara(2-a1)Gal](3-a1)Gal(2-b1)Ara (rxn35338)